PRSS2 (protease, serine, 2 (trypsin 2))
Signalling relations curated in SPIKE. Organism: Homo sapiens.

- Interacts with: STK24 (Y2H) [PMID 17145710]